Regulon: PtxS regulon
Species: Pseudomonas fluorescens Pf-5
Database: RegPrecise 3
Biological process: 2-ketogluconate utilization
Effector: 2-keto-D-gluconate
Regulator family: LacI
Regulator locus tag: PFL_2721
Regulog: PtxS - Pseudomonadaceae
Regulator type: Transcription factor
Regulation mode: repressor
Size: 5 genes in 2 operons
Method: comparative genomics reconstruction; positions are relative to the first gene's start codon

Regulated operons:
Operon ptxS
  Site: TCCTGAAACCGGTTTCAGCG at -59 (score 6.5)
  ptxS (PFL_2721): 2-ketogluconate utilization repressor PtxS, LacI family
Operon kguE-kguK-kguT-kguD
  Site: AAATGAAACCGGTTTCAGAG at -2 (score 6.5)
  kguE (PFL_2720): Epimerase KguE
  kguK (PFL_2719): 2-ketogluconate kinase (EC 2.7.1.13)
  kguT (PFL_2718): 2-ketogluconate transporter
  kguD (PFL_2717): 2-ketogluconate 6-phosphate reductase (EC 1.1.1.43)
